MNXR192795: L-alanine--[L-alanyl-carrier protein] ligase

Reaction: L-Alanyl-[peptidyl-carrier protein] (MNXM1133750) + AMP (MNXM728294) = Peptidyl-carrier protein (MNXM162583) + L-alanyl-5'-AMP (MNXM164863)
Not balanced or not checked.
Compounds:
- L-Alanyl-[peptidyl-carrier protein] (MNXM1133750; keggC:C22364), C3H6NOS*, charge 0, SMILES [*]SC(=O)[C@H](C)N
- AMP (MNXM728294; chebi:456215), C10H12N5O7P, charge -2, SMILES NC1=NC=NC2=C1N=CN2[C@@H]1O[C@H](COP(=O)([O-])[O-])[C@@H](O)[C@H]1O
- Peptidyl-carrier protein (MNXM162583; keggC:C21097), H4S*, charge 0, SMILES [H]S[*]([H])([H])[H]
- L-alanyl-5'-AMP (MNXM164863; chebi:144940), C13H19N6O8P, charge 0, SMILES C[C@H]([NH3+])C(=O)OP(=O)([O-])OC[C@H]1O[C@@H](N2C=NC3=C2N=CN=C3N)[C@H](O)[C@@H]1O
EC numbers: 6.2.1.67 (L-alanine--[L-alanyl-carrier protein] ligase)

The same reaction in each source database:
- KEGG R12726: (L-Alanyl)adenylate + Peptidyl-carrier protein <=> AMP + L-Alanyl-[peptidyl-carrier protein]
